An enzyme

## Reaction
CDP-1L-myo-inositol + 1L-myo-inositol 1-phosphate = CMP + bis(1L-myo-inositol) 3,1'-phosphate 1-phosphate

## Reactions in KEGG
CDP-1L-myo-inositol + 1D-myo-Inositol 3-phosphate <=> CMP + Bis(1L-myo-inositol)-3,1'-phosphate 1-phosphate (R09670)

## Substrates
CDP-1L-myo-inositol; 1L-myo-inositol 1-phosphate

## Products
CMP; bis(1L-myo-inositol) 3,1'-phosphate 1-phosphate

## Pathways
Inositol phosphate metabolism (map00562)
Metabolic pathways (map01100)

This enzyme is CDP-L-myo-inositol myo-inositolphosphotransferase.
EC 2.7.8.34
Class: Transferases > Transferring phosphorus-containing groups > Transferases for other substituted phosphate groups
Systematic name: CDP-1L-myo-inositol:1L-myo-inositol 1-phosphate myo-inositolphosphotransferase
Also called: CDP-inositol:inositol-1-phosphate transferase (bifunctional CTP:inositol-1-phosphate cytidylyltransferase/CDP-inositol:inositol-1-phosphate transferase (IPCT/DIPPS)); DIPPS (bifunctional CTP:inositol-1-phosphate cytidylyltransferase/CDP-inositol:inositol-1-phosphate transferase (IPCT/DIPPS))

## Comment
In many organisms this activity is catalysed by a bifunctional enzyme. The di-myo-inositol-1,3'-phosphate-1'-phosphate synthase domain of the bifunctional EC 2.7.7.74/EC 2.7.8.34 (CTP:inositol-1-phosphate cytidylyltransferase/CDP-inositol:inositol-1-phosphate transferase) uses only 1L-myo-inositol 1-phosphate as an alcohol acceptor, but CDP-glycerol, as well as CDP-1L-myo-inositol and CDP-D-myo-inositol, are recognized as alcohol donors. The enzyme is involved in biosynthesis of bis(1L-myo-inositol) 1,3-phosphate, a widespread organic solute in microorganisms adapted to hot environments.

## Orthologs
CDP-L-myo-inositol myo-inositolphosphotransferase (dipps, K07291)
1L-myo-inositol 1-phosphate cytidylyltransferase / CDP-L-myo-inositol myo-inositolphosphotransferase (K23992)

## History
EC 2.7.8.34 created 2011

## References
Rodrigues MV et al. Bifunctional CTP:inositol-1-phosphate cytidylyltransferase/CDP-inositol:inositol-1-phosphate transferase, the key enzyme for di-myo-inositol-phosphate synthesis in several (hyper)thermophiles. J Bacteriol 189:5405-12 (2007) PMID:17526717
